# Red chlorophyll catabolite
KEGG compound C18022

[Properties]
  Formula: C35H38N4O7
  Exact mass: 626.2741
  Mol weight: 626.70

[Reactions]
  Pheophorbide a + 2 Reduced ferredoxin + 2 H+ + Oxygen <=> Red chlorophyll catabolite + 2 Oxidized ferredoxin (R08921, EC 1.14.15.17)
  Primary fluorescent chlorophyll catabolite + 2 Oxidized ferredoxin <=> Red chlorophyll catabolite + 2 Reduced ferredoxin + 2 H+ (R09032, EC 1.3.7.12)
  Epoxypheophorbide a + H2O <=> Red chlorophyll catabolite (R11228, EC 1.14.15.17)

[Pathways]
  Porphyrin metabolism (map00860)
  Biosynthesis of secondary metabolites (map01110)

[Cross-references]
  PubChem: 96024242
  ChEBI: 47899
  PDB-CCD: RCC[PDBj]
